OptFlux repository model iCyn731: Fatty Acid Degradation
Organism: an organism that the file does not name
11 reactions and 5 genes.
The model file names no subsystems; reactions are grouped by the subsystem or pathway that their identifiers have in BiGG, VMH, KEGG or MetaCyc, so a group may be only a fragment of its pathway.

reaction | equation | compartment | EC | gene rule | PMID
Acetyl-CoA:acetyl-CoA C-acetyltransferase | 2 Acetyl-CoA <-> CoA + Acetoacetyl-CoA | cytosol | 2.3.1.16 | Cyan7425_3064 or Cyan7425_4054 | -
(S)-3-Hydroxybutanoyl-CoA:NAD+ oxidoreductase | NAD + (S)-3-Hydroxybutyryl-CoA <-> NADH + H+ + Acetoacetyl-CoA | cytosol | 1.1.1.35 | Cyan7425_3065 | -
(S)-3-Hydroxybutanoyl-CoA hydro-lyase | (S)-3-Hydroxybutyryl-CoA <-> H2O + Crotonyl-CoA | cytosol | 4.2.1.17 | Cyan7425_3065 | -
Butanoyl-CoA:oxygen 2-oxidoreductase | FADH2 + Crotonyl-CoA -> FAD + Butyryl-CoA | cytosol | 1.3.99.3 | Cyan7425_1173 | -
primary_alcohol:NAD+ oxidoreductase | NAD + 1-Alcohol <-> NADH + H+ + RCHO | cytosol | 1.1.1.1 | Cyan7425_4050 | -
Decanoyl-CoA:(acceptor) 2,3-oxidoreductase | FADH2 + (2E)-Decenoyl-CoA -> FAD + Decanoyl-CoA | cytosol | 1.3.99.3 | Cyan7425_1173 | -
Hexanoyl-CoA:(acceptor) 2,3-oxidoreductase | FADH2 + (2E)-Hexenoyl-CoA -> FAD + Hexanoyl-CoA | cytosol | 1.3.99.3 | Cyan7425_1173 | -
Tetradecanoyl-CoA:(acceptor) 2,3-oxidoreductase | FADH2 + (2E)-Tetradecenoyl-CoA -> FAD + Myristoyl-CoA | cytosol | 1.3.99.3 | Cyan7425_1173 | -
Lauroyl-CoA:(acceptor) 2,3-oxidoreductase | FADH2 + (2E)-Dodecenoyl-CoA -> FAD + Lauroyl-CoA | cytosol | 1.3.99.3 | Cyan7425_1173 | -
Octanoyl-CoA:oxygen 2-oxidoreductase | FADH2 + (2E)-Octenoyl-CoA -> FAD + Octanoyl-CoA | cytosol | 1.3.99.3 | Cyan7425_1173 | -
Palmitoyl-CoA:oxygen 2-oxidoreductase | FADH2 + (2E)-Hexadecenoyl-CoA -> FAD + Palmitoyl-CoA | cytosol | 1.3.99.3 | Cyan7425_1173 | -

Genes: Cyan7425_3064, Cyan7425_4054, Cyan7425_3065, Cyan7425_4050, Cyan7425_1173